Reaction: acetyl-CoA (MNXM1104266) + N-acetyl-alpha-neuraminate (MNXM1106048) = N-acetyl-9-O-acetylneuraminate (MNXM1364460) + CoA (MNXM727276)
Mass and charge balanced.

The same reaction in each source database:
- ModelSEED: Acetyl-CoA + N-Acetyl-alpha-neuraminate = CoA + N-Acetyl-9-O-acetylneuraminate

Names: Acetyl-CoA:N-acetylneuraminate 9-O-acetyltransferase; R01808; N-acetylneuraminate 9-O-acetyltransferase
EC numbers: 2.3.1.45 (N-acetylneuraminate 9-O-acetyltransferase)
Source identifiers: ModelSEED rxn15262
MetaNetX MNXR173252
